PAS domain containing serine/threonine kinase
KEGG ortholog K08801
Symbol: PASK
EC: 2.7.11.1

[Functional classification]
KEGG Orthology (KO) > Brite Hierarchies > Protein families: metabolism > Protein kinases
Enzymes > 2. Transferases > 2.7  Transferring phosphorus-containing groups > 2.7.11  Protein-serine/threonine kinases > 2.7.11.1  non-specific serine/threonine protein kinase
Protein kinases > Serine/threonine kinases: CAMK group > CAMKL family

[Genes in model organisms]
Homo sapiens (human): PASK
Mus musculus (house mouse): Pask
Drosophila melanogaster (fruit fly): Pask
Rattus norvegicus (rat): Pask
Danio rerio (zebrafish): pask
